Target: WNT3
Organism: Homo sapiens
Identifier: P56703
Protein name: Proto-oncogene Wnt-3

Regulation collected from pathway and interaction resources:
- DKK1 (Dickkopf-related protein 1) inhibits WNT3 [ACSN, CellChatDB-cofactors; PMID 11448771, 17804805, 22807036]
- Signalling regulators without a cited paper, each inhibits WNT3: CER1, SFRP1, SFRP2, SFRP4, SFRP5, WIF1 [CellChatDB-cofactors, CellPhoneDB, Wang]; DKK2, DKK4, DRAXIN, IGFBP4, NOTUM, SERPINF1, SOST, SOSTDC1 [CellChatDB-cofactors]; FRZB [CellChatDB-cofactors, CellPhoneDB]
- Signalling regulators without a cited paper, each activates WNT3: GLI1, GLI2, GLI3 [Wang]; PORCN [CellChatDB-cofactors, Wang]; RSPO1, RSPO2, RSPO3, RSPO4 [CellChatDB-cofactors]
- E2F4 (Transcription factor E2F4) regulates transcription of WNT3 [HTRIdb; PMID 17531812]
- ERG (Transcriptional regulator ERG) induces transcription of WNT3 [Pavlidis2021; PMID 23913826]
- POU5F1 (POU domain, class 5, transcription factor 1) represses transcription of WNT3 [ExTRI, NTNU.Curated; PMID 21083502]
- hsa-miR-3198 targets the mRNA of WNT3 [miRTarBase; PMID 38536597]
- Binding partners, no direction known: PLSCR1 [Cui2007, Wang]; WNT3 [HINT, NetPath; PMID 31036956, 15388793]

Intercellular roles and location: ecm, extracellular, intracellular, ligand, secreted
NetPath pathways: Wnt